iJN746: Methane Metabolism
Organism: Pseudomonas putida KT2440
2 reactions and 8 genes.

1. FALDDH
   2 Formaldehyde + 2 Ferrocytochrome c + O2 -> 2 Cytochrome c + 2 Formate + 4 H+  (cytosol)
   Genes: qedH [PP_2674]

2. Formate dehydrogenase, EC 1.2.1.2
   Formate + NAD+ -> CO2 + NADH  (cytosol)
   Genes: (PP_0490 and PP_0492 and PP_0491) or (PP_2186 and PP_2185 and PP_2183 and PP_2184)